RMR1 (SGD:S000003219)
GO-CAM causal activity model. Organism: Saccharomyces cerevisiae S288C.

Annotated activities:
- RMR1 acts in reciprocal meiotic recombination [mutant phenotype: PMID 18069899]
- RMR1 acts in meiotic gene conversion [mutant phenotype: PMID 18069899]
- RMR1 has no recorded molecular function [no data found: GO_REF:0000015]
Other statements:
- RMR1 (located in cytoplasm) [high throughput direct assay: PMID 14562095]
- RMR1 (located in nucleus) [high throughput direct assay: PMID 14562095]